Regulon: RNA switch regulon
Species: Bacillus subtilis 168
Database: SubtiWiki

Repressed targets (1):
- pyrG (BSU_37150), CTP synthase (NH3, glutamine): termination

Targets with no stated sign (3):
- yjdF (BSU_12030), unknown: termination/antitermination
- manP (BSU_12010), mannose-specific PTS, EIIBCA: termination/antitermination
- manA (BSU_12020), mannose-6-phosphate isomerase: termination/antitermination
